Ces1g (MGI:MGI:88378)
GO-CAM causal activity model. Organism: Mus musculus.

Annotated activities:
- Ces1g acts causally upstream of or within regulation of triglyceride metabolic process [mutant phenotype: PMID 23145182]
- Ces1g acts causally upstream of or within chylomicron assembly [mutant phenotype: PMID 23145182]
- Ces1g acts causally upstream of or within response to bacterium [expression pattern: PMID 23012479]
- Ces1g acts causally upstream of or within regulation of gene expression [mutant phenotype: PMID 23145182]
- Ces1g acts causally upstream of or within regulation of chylomicron remnant clearance [mutant phenotype: PMID 23145182]